Organism: Saccharomyces cerevisiae S288C
Source: CYC2008 curated catalogue

Subunits:
SIP1
SNF1
SNF4

Method: Affinity Capture-Western
References: PMID 12393914

Complex: Snf1p/Snf4p/Sip1p complex